# kinesin complex
Organism: Homo sapiens
Source: HumanCellMap, localization

Members (11):
AFG2B, ANAPC1, ANAPC4, ANAPC5, BUB1, CNDP2, EYA4, KLC1, KLC2, KLC4, TTC3